6,7,4'-Trihydroxyflavanone (cpd14949) in ModelSEED biochemistry

formula C15H12O5, charge 0, mass 271.0; SMILES O=C1C[C@@H](c2ccc(O)cc2)Oc2cc(O)c(O)cc21; InChIKey UABMFOBSIHSWFQ-AWEZNQCLSA-N

Synonyms: (2S)-6,7,4'-trihydroxyflavanone

KEGG C16232; MetaCyc CPD-6996

Formed in:
- NADPH + O2 + H+ + Liquiritigenin => H2O + NADP + 6,7,4'-Trihydroxyflavanone (rxn07525, EC 1.14.13.-)
- O2 + Liquiritigenin + Reduced flavin <=> H2O + H+ + Flavin + 6,7,4'-Trihydroxyflavanone (rxn40621)
Consumed in:
- NADPH + O2 + H+ + 6,7,4'-Trihydroxyflavanone => H2O + NADP + 2,6,7,4'-Tetrahydroxyisoflavanone (rxn07529, EC 1.14.13.-, 1.14.13.86)
- O2 + 6,7,4'-Trihydroxyflavanone + Reduced flavin <=> H2O + H+ + Flavin + 2,6,7,4'-Tetrahydroxyisoflavanone (rxn46584)